Pathway figure: MET amplification causes EGFR-TKI resistance by activating EGFR-independent phosphorylation of ErbB3 and consequent downstream activation of the PI3K/AKT pathway, providing a resistance mechanism that can bypass the effects of an EGFR-TKI
Paper: Impact of MET alterations on targeted therapy with EGFR-tyrosine kinase inhibitors for EGFR-mutant lung cancer. Zhe Zhang, et al. Biomark Res. 2019;7:27. PMC6873421, F2
Possible Homo sapiens genes, matched automatically to the figure's text: EGFR, ERBB3, PDK1, PDK2
Possible Mus musculus genes, matched automatically to the figure's text: Egfr, Erbb3, Pdk1, Pdk2

Caption: MET amplification causes EGFR-TKI resistance by activating EGFR-independent phosphorylation of ErbB3 and consequent downstream activation of the PI3K/AKT pathway, providing a resistance mechanism that can bypass the effects of an EGFR-TKI. MET can also activate PI3K/Akt signaling through ErbB3
